Oligomycins
Gallus gallus, Comparative Toxicogenomics Database, MeSH D009840

Interactions in context:
- [Rotenone co-treated with Oligomycins] inhibits the reaction [Staurosporine results in increased activity of CASP3 protein] (PMID 14642398)

Effects on cell and tissue processes:
- [Rotenone co-treated with Oligomycins] inhibits the reaction [Staurosporine results in increased positive regulation of reactive oxygen species biosynthetic process], in Retinal Neurons, Cells, Cultured (PMID 14642398)
